chitin biosynthesis (MetaCyc pathway; reactions matched in BKMS-react)

1. alpha-D-glucose 1-phosphate = D-glucose 6-phosphate
   enzyme: phosphoglucosamine mutase (EC 5.4.2.10) [Escherichia coli K-12 glmM; Bacillus subtilis subsp. subtilis str. 168 glmM]; phosphoglucomutase (alpha-D-glucose-1,6-bisphosphate-dependent) (EC 5.4.2.2) [Homo sapiens PGM1, PGM2; Mus musculus Pgm1, Pgm2; Saccharomyces cerevisiae S288C PGM1, PGM2; Escherichia coli K-12 pgm; Arabidopsis thaliana At1g23190, At1g70730, PGMP; Bacillus subtilis subsp. subtilis str. 168 pgcA]; phosphoacetylglucosamine mutase (EC 5.4.2.3) [Homo sapiens PGM3; Mus musculus Pgm3; Saccharomyces cerevisiae S288C PCM1; Arabidopsis thaliana DRT101]; phosphoglucomutase (glucose-cofactor) (EC 5.4.2.5); phosphomannomutase (EC 5.4.2.8) [Homo sapiens PMM1, PMM2; Mus musculus Pmm1, Pmm2; Saccharomyces cerevisiae S288C SEC53; Escherichia coli K-12 manB; Arabidopsis thaliana PMM]
   note: natural substrates
   ids: KEGG R08639; MetaCyc PHOSPHOGLUCMUT-RXN,RXN-16999; SABIO-RK 12817,7674; BRENDA BR18,BS1162
2. alpha-D-glucose 6-phosphate = beta-D-fructofuranose 6-phosphate
   enzyme: glucose-6-phosphate isomerase (EC 5.3.1.9) [Homo sapiens GPI; Mus musculus Gpi; Saccharomyces cerevisiae S288C PGI1; Escherichia coli K-12 pgi; Arabidopsis thaliana PGI1, PGIC; Bacillus subtilis subsp. subtilis str. 168 pgi]
   note: reversible; natural substrates
   ids: KEGG R02740; MetaCyc PGLUCISOM-RXN; BRENDA BR240
3. UDP-N-acetyl-alpha-D-glucosamine + [(1->4)-N-acetyl-beta-D-glucosaminyl]n = UDP + [(1->4)-N-acetyl-beta-D-glucosaminyl]n+1
   enzyme: chitin synthase (EC 2.4.1.16) [Saccharomyces cerevisiae S288C CHS1, CHS2, CHS3]
   note: natural substrates
   ids: KEGG R02335,R06028; MetaCyc CHITIN-SYNTHASE-RXN; BRENDA BR44165
Gene names in square brackets are Swiss-Prot proteins with that EC number.